Regulon: NanR regulon
Species: Escherichia coli str. K-12 substr. MG1655
Database: RegPrecise 3
Biological process: Sialic acid utilization
Effector: N-acetylneuraminic acid
Regulator family: GntR/Others
Regulator locus tag: b3226
Regulog: NanR - Enterobacteriales
Regulator type: Transcription factor
Regulation mode: repressor (activator)
Size: 9 genes in 3 operons
Method: comparative genomics reconstruction; positions are relative to the first gene's start codon

Regulated operons:
- nanA-nanT-nanE-nanK-yhcH. Site: CTGGTATAACAGGTATAAAGGTA at -60 (score 8.2). Genes: nanA (b3225): N-acetylneuraminate lyase (EC 4.1.3.3); nanT (b3224): Sialic acid transporter (permease) NanT; nanE (b3223): N-acetylmannosamine-6-phosphate 2-epimerase (EC 5.1.3.9); nanK (b3222): N-acetylmannosamine kinase (EC 2.7.1.60); yhcH (b3221): Uncharacterized protein yhcH.
- nanC-nanM. Site: CTGGTATAACAGGTATAAAGGTG at -443 (score 8). Genes: nanC (b4311): N-acetylneuraminic acid outer membrane channel protein NanC; nanM (b4310): Sialic acid-induced transmembrane protein YjhT(NanM), possible mutarotase.
- yjhB-yjhC. Site: CTGGTATAACAGGTATAAAGGTA at -436 (score 8.2). Genes: yjhB (b4279): a paralog of sialic acid transporter; yjhC (b4280): putative dehydrogenase.
